Enzyme: beta-aspartyl-peptidase
EC 3.4.19.5
Class: Hydrolases > Acting on peptide bonds (peptidases) > Omega peptidases
Also called: beta-aspartyl dipeptidase; beta-aspartyl peptidase; beta-aspartyldipeptidase

Reaction
* Cleavage of a beta-linked Asp residue from the N-terminus of a polypeptide

Comment
* Other isopeptide bonds, e.g. gamma-glutamyl and beta-alanyl, are not hydrolysed. A mammalian, cytosolic enzyme.

Orthologs
* L-asparaginase / beta-aspartyl-peptidase (ASRGL1, iaaA, K13051): human ASRGL1; Arabidopsis ASPGB1, ASPGA1; E. coli iaaA

History
* EC 3.4.19.5 created 1972 as EC 3.4.13.10, transferred 1992 to EC 3.4.19.5, modified 1997

References
* Haley EE. beta-Aspartyl peptidase from rat liver. Methods Enzymol 19:737-741 (1970)
